Interaction between gut microbiota and the cAMP-PKA signaling pathway
Exploring the interaction between the gut microbiota and cyclic adenosine monophosphate-protein kinase A signaling pathway: a potential therapeutic approach for neurodegenerative diseases. Fengcheng Deng, et al. Neural Regen Res. 2025 Nov;20(11). PMC11881707, F2

Interaction between gut microbiota and the cAMP-PKA signaling pathway.Gut microbiota can regulate the host’s nervous system, immune system, and endocrine system by influencing the production and activity of SCFA, GLP-1, 5-HT, CA, and GABA, as well as the expression of the HPA axis, thus affecting the activity of the cAMP-PKA signaling pathway. The cAMP-PKA signaling pathway affects the structure and function of gut microbiota by regulating the activity of the HPA axis, maintaining intestinal barrier integrity, regulating immune responses, influencing the endocrine system, and altering the intestinal environment. The cAMP-PKA signaling pathway affects the structure and function of the gut microbiota by regulating the activity of the HPA axis, maintaining the integrity of the intestinal barrier, modulating the immune response, influencing the endocrine system, and altering the gut environment. Created with BioRender.com. 5-HT: Serotonin; 5-HTP: 5-hydroxytryptophan; AC: adenylate cyclase; CA: catecholamine; cAMP: cyclic adenosine monophosphate; DA: dopamine; GABA: gamma-aminobutyric acid; GLP-1: glucagon-like peptide-1; GPCR: G protein-coupled receptor; HPA axis: hypothalamic–pituitary–adrenal axis; NTS: brainstem solitary tract; PDE: phosphodiesterase; PKA: protein kinase A; SCFA: short-chain fatty acids

Text mining of the figure suggests these Homo sapiens genes: FZD4, NMUR1, LPAR3, LGR6, MRGPRX3, MRGPRX4, GPR151, OXER1, GPRC6A, MRGPRX1, VN1R17P, GPR166P, GRM1, GRM2, GRM3, GRM4, GRM5, GRM6, GRM7, GRM8, CASR, GABBR1, GABBR2, GPR156, GPR158, GPR179, GPRC5A, GPRC5B, GPRC5C, GPRC5D, ALDH7A1, PDE2A, PDE9A, PDE10A, PDE11A, PDE1A, PDE1B, PDE1C, PDE3A, PDE3B, PDE4A, PDE4B, PDE4C, PDE4D, PDE6A, PDE6B, PDE6C, PDE7A, PDE7B, PDE8A, PDE8B, ADCY1, ADCY2, ADCY3, ADCY4, ADCY5, ADCY6, ADCY7, ADCY8, ADCY9, ADCY10, PRKAR1A, PRKAR1B, PRKAR2A, PRKAR2B, PRKACA, PRKACB, PRKACG, NTS, GCG, GLP1R, ZGLP1, HPSE, CAMP
